Reaction: UDP + G00154 = [Protein]-L-serine + UDP-D-xylose
Not balanced or not checked.
Compounds:
- UDP (MNXM1102130; keggG:G10619)
- G00154 (MNXM726727; keggG:G00154)
- [Protein]-L-serine (MNXM728740; keggC:C02189), C4H6N2O3*2, charge 0, SMILES [*]NC(=O)[C@H](CO)NC([*])=O
- UDP-D-xylose (MNXM733447; keggG:G10613)

The same reaction in each source database:
- KEGG: UDP-D-xylose + [Protein]-L-serine <=> UDP + G00154

Names: protein xylosyltransferase; EGF-domain serine xylosyltransferase
EC numbers: 2.4.2.26 (protein xylosyltransferase); 2.4.2.63 (EGF-domain serine xylosyltransferase)
Source identifiers: KEGG R05925
MetaNetX MNXR149415
